Histamine
Danio rerio, Comparative Toxicogenomics Database, MeSH D006632

Interactions in context:
- Histamine promotes the reaction [Guanosine 5'-O-(3-Thiotriphosphate) binds to HRH3 protein] (PMID 10899947)
